Pathway figure: Vitamin E Enhances Immune Function and the Intestinal Histological Structure by Regulating the Nodal-Mediated Signaling Pathway: A Case Study on the Sea Cucumber Apostichopus japonicus
Paper: Vitamin E Enhances Immune Function and the Intestinal Histological Structure by Regulating the Nodal-Mediated Signaling Pathway: A Case Study on the Sea Cucumber Apostichopus japonicus. Zitong Wang, et al. Biology (Basel). 2025 Aug;14(8). PMC12383922, F6
Text mining of the figure suggests these Homo sapiens genes: NODAL, COL1A2, COL3A1

Caption: Schematic diagram of the proposed mechanism by which Vitamin E promotes collagen synthesis and enhances intestinal histological structure via the Nodal–SMAD pathway
